Citalopram aldehyde (cpd16416) in ModelSEED biochemistry

formula C18H14FNO2, charge 0, mass 295.0; SMILES N#Cc1ccc2c(c1)COC2(CCC=O)c1ccc(F)cc1; InChIKey BBYAFETUIKMLSF-UHFFFAOYSA-N

KEGG C16612; BiGG citalald

Formed in:
- Citalopram => Citalopram aldehyde (rxn11873, EC 1.4.3.4)
- Demethylcitalopram => Citalopram aldehyde (rxn11874, EC 1.4.3.4)
- H2O + O2 + Didemethylcitalopram => NH3 + H2O2 + Citalopram aldehyde (rxn11875, EC 1.4.3.4)
- H2O + O2 + Citalopram <=> H2O2 + (CH3)2NH + Citalopram aldehyde (rxn12038, EC 1.4.3.4)
- H2O + O2 + Demethylcitalopram => H2O2 + Methanamine + Citalopram aldehyde (rxn12039, EC 1.4.3.4)
Consumed in:
- H2O + O2 + Citalopram aldehyde => H2O2 + H+ + Citalopram propionic acid (rxn11876, EC 1.2.3.1)